Relations of Homo sapiens HARS2 in HumanCyc, through Pathway Commons
The pairs below are inferred automatically from reactions and complexes. Any citations are for those, not for the pair itself.

HARS2 catalyses a step that follows the step catalysed by SLC38A5.
HARS2 catalyses a step that precedes the step catalysed by AK1; AK2; AK3 [PMID 218813, 7755634]; AK4; AK5 [PMID 10215863]; AK7; AK8; AMPD1; AMPD2 [PMID 7646062, 15646034]; AMPD3; NT5C1A [PMID 8967393, 11133996]; NT5C1B; NT5C2; NT5C3A; NT5E.